# CD40
Class: catalytic receptor
Family: Immune checkpoint catalytic receptors; Tumour necrosis factor (TNF) receptor family
Genes: human CD40; mouse Cd40; rat Cd40

Ligands:
- Endogenous: CD40 ligand [CD40LG] (non-selective; human)
- iscalimab (antibody, binding, selective; pKd 9.2; human)
- mitazalimab (antibody, agonist; pKd 11.0; human; PMID 25316820)

Rank order of potency: TRAF1, TRAF2, TRAF3, TRAF5, TRAF6 (Human)